Organism: Arabidopsis thaliana
EC: 2.5.1.47

Reactions catalysed
O-Acetylserine + Hydrogen sulfide => Hydrogen Ion + Acetic acid + L-Cysteine

Function
Acts as a major cysteine synthase, probably involved in maintaining organic sulfur level.

Enzyme or complex: Cysteine synthase 1, cytoplasm (OASA1, UniProt P47998)